Kinase: ZAP70 (zeta chain of T cell receptor associated protein kinase 70)
Species: Homo sapiens
Database: PhosphoSitePlus kinase-substrate dataset
Notation: residue and position, then seven residues on each side, with modifiable residues in lower case

Substrates (11):
- SHC1 (SHC adaptor protein 1): Y239 EEPPDHQyyNDFPGK (in vivo and in vitro); Y240 EPPDHQyyNDFPGKE (in vivo and in vitro); Y317 ELFDDPSyVNVQNLD (in vitro)
- LCP2 (lymphocyte cytosolic protein 2): Y128 DGEDDGDyEsPNEEE (in vivo and in vitro); Y145 PVEDDADyEPPPSND (in vivo and in vitro); Y113 ssFEEDDyESPNDDQ (in vivo and in vitro)
- LAT (linker for activation of T cells): Y226 EEEGAPDyENLQELN in LAT (in vivo and in vitro); Y171 SMESIDDyVNVPESG in LAT (in vivo and in vitro); Y132 DDyHNPGyLVVLPDS in LAT (in vivo and in vitro); Y191 SLDGSREyVNVSQEL in LAT (in vivo and in vitro); Y127 ADEDEDDyHNPGyLV in LAT (in vitro)
- DBNL (drebrin like): Y334 QAEEEAVyEEPPEQE (in vivo and in vitro); Y344 PPEQETFyEQPPLVQ (in vivo and in vitro)
- THEMIS (thymocyte selection associated): Y429 EAALLPLyMEGGFVE in CABIT (in vitro); Y540 EEITEEQyyMMRRYE (in vivo and in vitro); Y95 IVADkTPyLTMEEIT in CABIT (in vitro); Y541 EITEEQyyMMRRYES (in vivo and in vitro); Y174 LsQEGEFyECEDERI in CABIT (in vitro); Y353 PREFPTAyDLEIAkS in CABIT (in vitro)
- MAPT (microtubule associated protein tau): Y29 DRKDQGGytMHQDQE (in vitro); Y197 KsGDRsGyssPGsPG (in vivo and in vitro)
- DUSP3 (dual specificity phosphatase 3): Y38 NEVTPRIyVGNASVA in DSPc (in vivo and in vitro); Y138 SPTLVIAyLMMRQKM in DSPc (in vivo and in vitro)
- AGO2 (argonaute RISC catalytic component 2): Y529 LPGKtPVyAEVkRVG in Piwi (in vivo)
- MAPK14 (mitogen-activated protein kinase 14): Y323 DEPVADPyDQsFESR (in vivo and in vitro)
- GAB2 (GRB2 associated binding protein 2): Y614 KSTGsVDyLALDFQP (in vivo)
- ZAP70 (zeta chain of T cell receptor associated protein kinase 70): Y315 MPMDtsVyEsPysDP (in vitro); Y319 tsVyEsPysDPEELk (in vitro); Y493 LGADDsyytARsAGk in PK_Tyr_Ser-Thr (in vivo and in vitro); Y598 QRMRACyysLASkVE (in vivo); Y492 ALGADDsyytARsAG in PK_Tyr_Ser-Thr (in vivo and in vitro); Y597 EQRMRACyysLASkV (in vivo); Y126 RDAMVRDyVRQTWkL (in vitro); Y292 DtLNsDGytPEPARI (in vitro)
